N-(4-(1-benzoylpiperidin-4-yl)butyl)-3-(pyridin-3-yl)acrylamide
Rattus norvegicus, Comparative Toxicogenomics Database, MeSH C480543

N-(4-(1-benzoylpiperidin-4-yl)butyl)-3-(pyridin-3-yl)acrylamide results in decreased expression of mRNA:
- Sirt1 (PMID 32087266)

N-(4-(1-benzoylpiperidin-4-yl)butyl)-3-(pyridin-3-yl)acrylamide results in decreased expression of protein:
- Sirt1 (PMID 32087266)

N-(4-(1-benzoylpiperidin-4-yl)butyl)-3-(pyridin-3-yl)acrylamide results in increased expression of protein:
- Ucp2 (PMID 32087266)

Interactions in context:
- NAMPT protein binds to N-(4-(1-benzoylpiperidin-4-yl)butyl)-3-(pyridin-3-yl)acrylamide (PMID 16901503)
- N-(4-(1-benzoylpiperidin-4-yl)butyl)-3-(pyridin-3-yl)acrylamide inhibits the reaction [Resveratrol inhibits the reaction [Ethanol results in decreased expression of SIRT1 mRNA]] (PMID 32087266)
- N-(4-(1-benzoylpiperidin-4-yl)butyl)-3-(pyridin-3-yl)acrylamide inhibits the reaction [Resveratrol inhibits the reaction [Ethanol results in decreased expression of SIRT1 protein]] (PMID 32087266)
- N-(4-(1-benzoylpiperidin-4-yl)butyl)-3-(pyridin-3-yl)acrylamide inhibits the reaction [Resveratrol inhibits the reaction [Ethanol results in increased expression of UCP2 protein]] (PMID 32087266)

Effects on cell and tissue processes:
- N-(4-(1-benzoylpiperidin-4-yl)butyl)-3-(pyridin-3-yl)acrylamide results in decreased NAD biosynthetic process, in Insulin-Secreting Cells, Cell Line, Tumor (PMID 32087266)
- N-(4-(1-benzoylpiperidin-4-yl)butyl)-3-(pyridin-3-yl)acrylamide results in increased negative regulation of cell population proliferation, in Insulin-Secreting Cells, Cell Line, Tumor (PMID 32087266)
- N-(4-(1-benzoylpiperidin-4-yl)butyl)-3-(pyridin-3-yl)acrylamide inhibits the reaction [Resveratrol inhibits the reaction [Ethanol results in increased negative regulation of insulin secretion involved in cellular response to glucose stimulus]], in Insulin-Secreting Cells, Cell Line, Tumor (PMID 32087266)
- N-(4-(1-benzoylpiperidin-4-yl)butyl)-3-(pyridin-3-yl)acrylamide results in increased negative regulation of insulin secretion involved in cellular response to glucose stimulus, in Insulin-Secreting Cells, Cell Line, Tumor (PMID 32087266)
